methoxylated aromatic compound--corrinoid protein Co-methyltransferase
Rhea reaction RHEA:72343

Enzyme classification: EC 2.1.1.382, methoxylated aromatic compound--corrinoid protein Co-methyltransferase
Equation: 3-methoxyphenol + Co(I)-[methoxylated-aromatic-compound-specific corrinoid protein] + H(+) = resorcinol + methyl-Co(III)-[methoxylated-aromatic-compound-specific corrinoid protein]
Left side:
- 3-methoxyphenol: CHEBI:52678; formula C7H8O2, charge 0; SMILES COc1cccc(O)c1
- Co(I)-[methoxylated-aromatic-compound-specific corrinoid protein]: GENERIC:18101; reactive part Co(+) (CHEBI:85033)
- H(+) [hydron]: CHEBI:15378; formula H, charge 1; SMILES [H+]
Right side:
- resorcinol: CHEBI:27810; formula C6H6O2, charge 0; SMILES Oc1cccc(O)c1
- methyl-Co(III)-[methoxylated-aromatic-compound-specific corrinoid protein]: GENERIC:18102; reactive part methyl-Co(III) (CHEBI:85035)
Reaction SMILES (left to right): COC1=CC=CC(O)=C1.[Co+].[H+]>>OC1=CC=CC(O)=C1.C[Co+2]
Status: approved, chemically balanced.
Specific form of: a methoxylated aromatic compound + Co(I)-[methoxylated-aromatic-compound-specific corrinoid protein] + H(+) = a phenol + methyl-Co(III)-[methoxylated-aromatic-compound-specific corrinoid protein] (RHEA:72283)

Literature: PMID:11409548
